MNXR202205: reaction in the MetaNetX namespace

Reaction: 9-hydroxy-octadecanoate (MNXM104659) + 1,2,3-tri-(9Z-octadecenoyl)-glycerol (MNXM1107758) = 2,3-di-(9Z)-octadecenoyl-sn-glycerol (MNXM145611) + 9-(9Z-octadecenoyloxy)-octadecanoate (MNXM163230)
Mass and charge balanced.
Compounds:
- 9-hydroxy-octadecanoate (MNXM104659; chebi:136286), C18H35O3, charge -1, SMILES CCCCCCCCCC(O)CCCCCCCC(=O)[O-]
- 1,2,3-tri-(9Z-octadecenoyl)-glycerol (MNXM1107758; chebi:53753), C57H104O6, charge 0, SMILES CCCCCCCC/C=C\CCCCCCCC(=O)OCC(COC(=O)CCCCCCC/C=C\CCCCCCCC)OC(=O)CCCCCCC/C=C\CCCCCCCC
- 2,3-di-(9Z)-octadecenoyl-sn-glycerol (MNXM145611; chebi:75824), C39H72O5, charge 0, SMILES CCCCCCCC/C=C\CCCCCCCC(=O)OC[C@@H](CO)OC(=O)CCCCCCC/C=C\CCCCCCCC
- 9-(9Z-octadecenoyloxy)-octadecanoate (MNXM163230; chebi:136282), C36H67O4, charge -1, SMILES CCCCCCCC/C=C\CCCCCCCC(=O)OC(CCCCCCCCC)CCCCCCCC(=O)[O-]

The same reaction in each source database:
- Rhea 75011: 1,2,3-tri-(9Z-octadecenoyl)-glycerol + 9-hydroxy-octadecanoate = 9-(9Z-octadecenoyloxy)-octadecanoate + 2,3-di-(9Z)-octadecenoyl-sn-glycerol
